Inhibition of the NFKB pathway
Therapeutic potential of inhibition of the NF-κB pathway in the treatment of inflammation and cancer. Yumi Yamamoto, et al. J Clin Invest. 2001 Jan 15;107(2):135-142. PMC199180, Figure 1

Inhibition of the NF-κB pathway. A schematic illustrating the steps involved in the activation of the NF-κB pathway. Numerous drugs, natural products, and normal or recombinant proteins can act at several of these steps to interfere with NF-κB activation.

Automatic matches of the figure's words to Homo sapiens gene names (unchecked): REL, IKBKB, NFKB1, IKBKG, CHUK, RELA
